SynGO synapse annotation of Slc22a2
Organism: Rattus norvegicus
Type: Gene Ontology causal activity model
Rationale: Fig.2: "OCT2 is predominantly localized in cholinergic neurons and terminals adjacent to the perikarya of motoneurons in the anterior horn of the rat spinal cord" Fig.3: "Localization of OCT2 on SVs at the C-terminal of a cholinergic neuron" - "Surprisingly, our results demonstrated that OCT2 was preferentially localized on SVs (Fig. 3A), although signals could be occasionally seen on the presynaptic membrane." Fig.4: "Localization of OCT2 on SVs in cholinergic presynaptic terminals at NMJs" - Based on the known transmembrane topology of the protein, the "integral component of ... membrane" term was chosen.. Experimental description: - "Immunoelectron microscopy: Rats were anesthetized by intraperitoneal i..."

Annotated activities:
1. activity of Slc22a2 [confocal microscopy, electron microscopy, immunodetection assay: PMID 23958595]
   occurs in: synaptic vesicle membrane (part of cholinergic synapse (part of spinal cord)) [PMID 23958595]

Gene products: Slc22a2